Pyruvate fermentation to lactate in Sceloporus undulatus (Eastern fence lizard) (Stellio undulatus)

Class: Fermentation

Sub-pathway: (S)-lactate from pyruvate
Step 1 of 1: L-lactate dehydrogenase A chain, gene LDHA, UniProt Q9W7L5, EC 1.1.1.27
  (S)-lactate + NAD(+) <=> pyruvate + NADH + H(+) [RHEA:23444]
  Location: Cytoplasm
  Function: Interconverts simultaneously and stereospecifically pyruvate and lactate with concomitant interconversion of NADH and NAD(+).
  Evidence for the pathway: by similarity
Step 1 of 1: L-lactate dehydrogenase B chain, gene LDHB, UniProt Q9W7L4, EC 1.1.1.27
  (S)-lactate + NAD(+) <=> pyruvate + NADH + H(+) [RHEA:23444]
  Location: Cytoplasm
  Function: Interconverts simultaneously and stereospecifically pyruvate and lactate with concomitant interconversion of NADH and NAD(+).
  Evidence for the pathway: by similarity
